α-D-glucosyl-glycogenin
Type: complex
Organism: Homo sapiens
Identifier: SIGNOR-C430
Members: UDP-alpha-D-glucose(2-), Glycogenin

Targets:
1. α-D-glucosyl-glycogenin (complex) up-regulates the quantity of glycogen (small molecule) as its precursor. PMID 26199317